MEF2B (Homo sapiens): relations recorded in PhosphoSitePlus

MEF2B has its phosphorylation controlled by PRKACA [PMID 23974956, 24667141, 27251275].